MNXR117701: RXN-12697.c

Reaction: malonyl-CoA + 1-naphthyl beta-D-glucoside = 1-naphthol 6'-O-malonylglucoside + CoA
Mass and charge balanced.
Compounds:
- malonyl-CoA (MNXM1106093; chebi:57384), C24H33N7O19P3S, charge -5, SMILES CC(C)(COP(=O)([O-])OP(=O)([O-])OC[C@H]1O[C@@H](N2C=NC3=C2N=CN=C3N)[C@H](O)[C@@H]1OP(=O)([O-])[O-])[C@@H](O)C(=O)NCCC(=O)NCCSC(=O)CC(=O)[O-]
- 1-naphthyl beta-D-glucoside (MNXM9631; chebi:136775), C16H18O6, charge 0, SMILES OC[C@H]1O[C@@H](OC2=CC=CC3=C2C=CC=C3)[C@H](O)[C@@H](O)[C@@H]1O
- 1-naphthol 6'-O-malonylglucoside (MNXM13911; metacycM:CPD-13687), C19H19O9, charge -1, SMILES O=C([O-])CC(=O)OC[C@H]1O[C@@H](OC2=C3C=CC=CC3=CC=C2)[C@H](O)[C@@H](O)[C@@H]1O
- CoA (MNXM727276; chebi:57287), C21H32N7O16P3S, charge -4, SMILES CC(C)(COP(=O)([O-])OP(=O)([O-])OC[C@H]1O[C@@H](N2C=NC3=C2N=CN=C3N)[C@H](O)[C@@H]1OP(=O)([O-])[O-])[C@@H](O)C(=O)NCCC(=O)NCCS
EC numbers: 2.3.1; 2.3.1.-

The same reaction in each source database:
- MetaCyc RXN-12697: 1-naphthol glucoside + malonyl-CoA => 1-naphthol 6'-O-malonylglucoside + coenzyme A
- ModelSEED rxn23113 (RXN-12697.c): Malonyl-CoA + 1-naphthol glucoside = CoA + 1-naphthol 6'-O-malonylglucoside
